Cyp2s1: innate immunity interactions
Curated in InnateDB. Organism: Mus musculus.

Complex of 3 interactors (physical association; Cyp2s1 dna). chromatin immunoprecipitation assays, hepatoma cell line, PMID 17277313
Complex of 3 interactors (physical association; Cyp2s1 dna). electrophoretic mobility supershift assay, hepatocyte, hepatoma cell line, PMID 17277313
Complex of 3 interactors (physical association; Cyp2s1 dna). electrophoretic mobility supershift assay, hepatoma cell line, PMID 17277313